Reaction: D-alanine (MNXM1105731) + an electron-transfer quinone (MNXM2824) + H2O (WATER) = an electron-transfer quinol (MNXM162252) + pyruvate (MNXM23) + NH4(+) (MNXM729302)
Mass and charge balanced.
Compounds:
- D-alanine (MNXM1105731; chebi:57416), C3H7NO2, charge 0, SMILES C[C@@H]([NH3+])C(=O)[O-]
- an electron-transfer quinone (MNXM2824; metacycM:ETR-Quinones), C6O2*4, charge 0, SMILES [*]C1=C([*])C(=O)C([*])=C([*])C1=O
- H2O (WATER; mnx:WATER), H2O, charge 0, SMILES [H]O[H]
- an electron-transfer quinol (MNXM162252; metacycM:ETR-Quinols), C6H2O2*4, charge 0, SMILES [*]C1=C([*])C(O)=C([*])C([*])=C1O
- pyruvate (MNXM23; chebi:15361), C3H3O3, charge -1, SMILES CC(=O)C(=O)[O-]
- NH4(+) (MNXM729302; chebi:28938), H4N, charge 1, SMILES [H][N+]([H])([H])[H]

The same reaction in each source database:
- MetaCyc: an electron-transfer quinone + H2O + D-alanine => an electron-transfer quinol + ammonium + pyruvate
- ModelSEED: H2O + D-Alanine + ETR-Quinones = NH3 + Pyruvate + ETR-Quinols

Names: D-alanine dehydrogenase; DALADEHYDROG-RXN.c; DALADEHYDROG-RXN.p
EC numbers: 1.4.5; 1.4.5.-
Source identifiers: MetaCyc DALADEHYDROG-RXN, ModelSEED rxn19385, ModelSEED rxn19414
MetaNetX MNXR115813
